MNXR159127: Lecithin-Cholesterol Acyltransferase, Formation of 1-Docosahexenoylglycerophosphocholine (Delta 4, 7, 10, 13, 16, 19)

Reaction: Cholesterol ester (from FULLR2) (MNXM10930) + 1-Docosahexenoylglycerophosphocholine (Delta 4, 7, 10, 13, 16, 19), Sn1-Lpc (22:6) (MNXM744818) = cholesterol (MNXM726122) + phosphatidylcholine(1+) (MNXM726687)
Not balanced or not checked.

The same reaction in each source database:
- BiGG LCAT39e (Lecithin-Cholesterol Acyltransferase, Formation of 1-Docosahexenoylglycerophosphocholine (Delta 4, 7, 10, 13, 16, 19)): Cholesterol ester (from FULLR2) + 1-Docosahexenoylglycerophosphocholine (Delta 4, 7, 10, 13, 16, 19), Sn1-Lpc (22:6) = Chsterol c + Phosphatidylcholine (homo sapiens)
